A lipid-related gene of Escherichia coli K-12 (LIPID MAPS Proteome Database).

Summary: The lipopolysaccharide of Escherichia coli K-12 consists of two major components: the hydrophobic lipid A moiety inserted into the outer membrane and the phosphorylated core oligosaccharide . [More information is available at EcoCyc: EG11350].

Together, these records describe waaS, lipopolysaccharide rhamnose:KdoIII transferase; lipopolysaccharide core biosynthesis protein (Escherichia coli K-12).